MNXR173923: 4-hydroxyphenylacetonitrile hydroxylase

Reaction: H(+) (MNXM1) + 4-hydroxyphenylacetonitrile (MNXM3751) + O2 (MNXM735438) + NADPH (MNXM738702) = NADP(+) (MNXM5) + (S)-4-hydroxymandelonitrile (MNXM768) + H2O (WATER)
Mass and charge balanced.
Compounds:
- H(+) (MNXM1; mnx:PROTON), H, charge 1, SMILES [H+]
- 4-hydroxyphenylacetonitrile (MNXM3751; chebi:16667), C8H7NO, charge 0, SMILES N#CCC1=CC=C(O)C=C1
- O2 (MNXM735438; chebi:15379), O2, charge 0, SMILES O=O
- NADPH (MNXM738702; chebi:57783), C21H26N7O17P3, charge -4, SMILES NC(=O)C1=CN([C@@H]2O[C@H](COP(=O)([O-])OP(=O)([O-])OC[C@H]3O[C@@H](N4C=NC5=C4N=CN=C5N)[C@H](OP(=O)([O-])[O-])[C@@H]3O)[C@@H](O)[C@H]2O)C=CC1
- NADP(+) (MNXM5; chebi:58349), C21H25N7O17P3, charge -3, SMILES NC(=O)C1=CC=C[N+]([C@@H]2O[C@H](COP(=O)([O-])OP(=O)([O-])OC[C@H]3O[C@@H](N4C=NC5=C4N=CN=C5N)[C@H](OP(=O)([O-])[O-])[C@@H]3O)[C@@H](O)[C@H]2O)=C1
- (S)-4-hydroxymandelonitrile (MNXM768; chebi:16660), C8H7NO2, charge 0, SMILES N#C[C@@H](O)C1=CC=C(O)C=C1
- H2O (WATER; mnx:WATER), H2O, charge 0, SMILES [H]O[H]

The same reaction in each source database:
- ModelSEED rxn17081 (4-hydroxyphenylacetonitrile hydroxylase; 1.14.13.42-RXN.e; 4-hydroxyphenylacetonitrile monooxygenase; 4-hydroxyphenylacetonitrile,NADPH:oxygen oxidoreductase (2-hydroxylating); hydroxyphenylacetonitrile 2-monooxygenase): NADPH + O2 + H+ + 4-Hydroxybenzyl cyanide = H2O + NADP + (S)-4-Hydroxymandelonitrile
